Biosynthesis of (2R,3S,4S)-5-fluoro-2,3,4-trihydroxypentanoic acid in Streptomyces sp. MA37

Organism: Streptomyces sp. MA37 (NCBI taxon 1400207)
Biosynthetic class: other
Locus: LN612605.1
Annotation: completeness unknown, quality questionable.

Compounds
(2R,3S,4S)-5-fluoro-2,3,4-trihydroxypentanoic acid: C5H9FO5, 168.0434 Da; class Fatty acid derivate; moieties carboxylic acid, hydroxyl, fluorine; SMILES FC[C@@H](O)[C@@H](O)[C@@H](O)C(O)=O; structure evidence: NMR [PMID 29861965]; database ids pubchem:122225563

Genes, in cluster order
orf1 (CEG06576.1; 417 aa, - strand): MFS family. predicted role: transport
fdrE (CEG06577.1; 212 aa, + strand): LuxR family regulator. predicted role: regulatory
fdrD (CEG06578.1; 285 aa, + strand): Cyclase
fdrC (CEG06579.1; 261 aa, - strand): short chain dehydrogenase. predicted role: biosynthetic, additional; domain order PKS_KR
fdrB (CEG06580.1; 568 aa, - strand): dihydroxy-acid dehydratase
fdrA (CEG06581.1; 266 aa, + strand): Phosphoesterase
fdrF (CEG06582.1; 267 aa, + strand): Ribulose 5-phosphate 4 epimerase
fdrG (CEG06583.1; 308 aa, - strand): ABC transporter. predicted role: transport

References: PMID 29861965